PMP1 (SGD:S000000619)
Organism: Saccharomyces cerevisiae S288C
Type: Gene Ontology causal activity model

Annotated activities:
- PMP1 has enzyme regulator activity [PMID 8063750]
- PMP1 acts in positive regulation of ATP-dependent activity (occurs in plasma membrane) [PMID 8063750]
Other statements:
- PMP1 (located in membrane) [PMID 1532582]
- PMP1 (located in plasma membrane) [PMID 1532582]